An enzyme

Reaction
* (1) ATP + (6S)-6beta-hydroxy-1,4,5,6-tetrahydronicotinamide-adenine dinucleotide = ADP + phosphate + NADH
* (2) ATP + (6S)-6beta-hydroxy-1,4,5,6-tetrahydronicotinamide-adenine dinucleotide phosphate = ADP + phosphate + NADPH

Reactions in KEGG
* ATP + (6S)-6beta-Hydroxy-1,4,5,6-tetrahydronicotinamide-adenine dinucleotide <=> ADP + Orthophosphate + NADH (R00129)
* ATP + (6S)-6beta-Hydroxy-1,4,5,6-tetrahydronicotinamide-adenine dinucleotide phosphate <=> ADP + Orthophosphate + NADPH (R10288)

Substrates
* ATP; (6S)-6beta-hydroxy-1,4,5,6-tetrahydronicotinamide-adenine dinucleotide; (6S)-6beta-hydroxy-1,4,5,6-tetrahydronicotinamide-adenine dinucleotide phosphate

Products
* ADP; phosphate; NADH; NADPH

This enzyme is ATP-dependent NAD(P)H-hydrate dehydratase.
EC 4.2.1.93
Class: Lyases > Carbon-oxygen lyases > Hydro-lyases
Systematic name: (6S)-6beta-hydroxy-1,4,5,6-tetrahydronicotinamide-adenine-dinucleotide hydro-lyase (ATP-hydrolysing; NADH-forming)
Also called: reduced nicotinamide adenine dinucleotide hydrate dehydratase; ATP-dependent H4NAD(P)+OH dehydratase; (6S)-beta-6-hydroxy-1,4,5,6-tetrahydronicotinamide-adenine-dinucleotide hydro-lyase(ATP-hydrolysing); (6S)-6-beta-hydroxy-1,4,5,6-tetrahydronicotinamide-adenine-dinucleotide hydro-lyase (ATP-hydrolysing; NADH-forming)

Comment
* Acts equally well on hydrated NADH and hydrated NADPH. NAD(P)H spontaneously hydrates to both the (6S)- and (6R)- isomers, and these are interconverted by EC 5.1.99.6, NAD(P)H-hydrate epimerase, to a 60:40 ratio [4]. Hence EC 4.2.1.93 together with EC 5.1.99.6 can restore the mixture of hydrates into NAD(P)H [3,4]. The enzyme from eukaryotes has no activity with ADP, contrary to the enzyme from bacteria (cf. EC 4.2.1.136, ADP-dependent NAD(P)H-hydrate dehydratase) [4].

Orthologs
* ATP-dependent NAD(P)H-hydrate dehydratase (CARKD, K17757): human NAXD; budding yeast NNR2; Arabidopsis AT5G19150

History
* EC 4.2.1.93 created 1992, modified 2012

References
* MEINHART JO et al. Enzymatic conversion of a reduced diphosphopyridine nucleotide derivative to reduced diphosphopyridine nucleotide. J Biol Chem 220:821-9 (1956) PMID:13331940
* Regueiro Varela B et al. Synthesis and degradation of monohydroxytetrahydronicotinamide adenine dinucleotide phosphate. Physiol Chem Phys 2:445-454 (1970)
* Acheson SA et al. Equilibrium of 5,6-hydration of NADH and mechanism of ATP-dependent dehydration. Biochemistry 27:7371-5 (1988) PMID:3061454
* Marbaix AY et al. Extremely conserved ATP- or ADP-dependent enzymatic system for nicotinamide nucleotide repair. J Biol Chem 286:41246-52 (2011) PMID:21994945
